BRD4 (bromodomain containing 4)
Signalling relations curated in SPIKE. Organism: Homo sapiens.

Downstream: BRD4 activates (+) P-TEFb complex by physical interaction, acting on CDK9 [Jang 2005, PMID 16109376]
Interacts with: NCK1 [PMID 17474147]; SNORD12C [PMID 15109495]; PRPF40A (IP) [PMID 15231748, 16713569]; CLDN1 (IP) [PMID 16169070]; CRK [PMID 17474147]; ENOPH1 [PMID 17023018]; CHFR (IP) [PMID 16169070]; PIK3R1 [PMID 17474147]; C7orf25 (IP) [PMID 16169070]; GRB2 [PMID 17474147]; AHSA1 [PMID 17474147]